MNXR203294: reaction in the MetaNetX namespace

Reaction: NADH + 1',3'-bis-[1,2-di-(9Z,12Z-octadecadienoyl)-sn-glycero-3-phospho]-glycerone + H(+) = 1',3'-bis-[1,2-di-(9Z,12Z-octadecadienoyl)-sn-glycero-3-phospho]-glycerol + NAD(+)
Mass and charge balanced.

The same reaction in each source database:
- Rhea 81095: 1',3'-bis-[1,2-di-(9Z,12Z-octadecadienoyl)-sn-glycero-3-phospho]-glycerol + NAD(+) = 1',3'-bis-[1,2-di-(9Z,12Z-octadecadienoyl)-sn-glycero-3-phospho]-glycerone + NADH + H(+)
